A drug

Properties:
- Formula: C70H97CI2NO38
- Exact mass: 1825.3778
- Mol weight: 1826.3227

Efficacy:
- Antibacterial, Protein biosynthesis inhibitor

Targets:
- 50S ribosomal subunit

This drug is Evernimicin (USAN/INN).
KEGG drug D04119
Also called: Ziracin (TN)

Classification:
- Antiinfectives > Antibacterials > Protein biosynthesis inhibitor > 50S subunit inhibitor > Oligosaccharide > Evernimicin

Comment:
- Oligosaccharide antibiotic

Cross-references:
- CAS:
- 109545-84-8
- PubChem:
- NIKKAJI:
- » Japanese version   » Back
